Automatic matches of the figure's words to Homo sapiens gene names (unchecked): APC, CD28, PLCG1, CD69, IL2, IFNG

Caption: Graphic model depicting the mechanism of NX-1607 in enhancing T-cell activation. The schematic demonstrates that NX-1607 inhibits Cbl-b, thereby lowering the activation threshold of TCR signaling. This results in increased T-cell activation via enhanced phosphorylation of PLCγ1 and subsequent activation of the MAPK/ERK pathway. The outcome is a robust T-cell response, characterized by increased proliferation, elevated expression of CD69, and upregulation of IL2 and IFNG mRNA levels, alongside significantly enhanced antitumor activity. The image was created using BioRender.com, with permission. Cbl-b, casitas B lymphoma-b; mRNA, messenger RNA; TCR, T-cell receptor
Paper: Cbl-b inhibitor NX-1607 activates MAPK/ERK signaling pathway and enhances T-cell activation. Wenting Zhu, et al. J Immunother Cancer. 2025;13(5). PMC12128433, F7
Pathway figure: Cbl-b inhibitor NX-1607 activates MAPK/ERK signaling pathway and enhances T-cell activation
